Relations of Homo sapiens MIR450B in Comparative Toxicogenomics Database, through Pathway Commons

MIR450B is affected by 2,3,7,8-tetrachlorodibenzodioxine [PMID 30096437]; Resveratrol [PMID 25605016].